GLA (Alpha-galactosidase A, P06280), Homo sapiens

Lipid metabolism enzyme curated in SwissLipids (SLP:000001380). Curated reactions: 2.

- H2O + alpha-D-galactosyl-(1->4)-beta-D-galactosyl-(1->4)-beta-D-glucosyl-(11)-ceramide => beta-D-galactosyl-(1->4)-beta-D-glucosyl-(11)-ceramide + D-galactose [RHEA:48021]
- Ganglioside Gb3 (d18:1) + H2O => D-galactose + Lactosyl ceramide (d18:1(4E)) [RHEA:21113]